Phospholipid metabolism in Synechococcus sp. (strain JA-3-3Ab) (Cyanobacteria bacterium Yellowstone A-Prime)

Class: Lipid metabolism

Member: Phosphate acyltransferase, gene plsX (CYA_2367), UniProt Q2JS89, EC 2.3.1.274
  a fatty acyl-[ACP] + phosphate = an acyl phosphate + holo-[ACP] [RHEA:42292]
  Location: Cytoplasm
  Evidence for the pathway: by sequence model
Member: Glycerol-3-phosphate acyltransferase, gene plsY (CYA_1269), UniProt Q2JV01, EC 2.3.1.275
  an acyl phosphate + sn-glycerol 3-phosphate = a 1-acyl-sn-glycero-3-phosphate + phosphate [RHEA:34075]
  Location: Cell inner membrane; Multi-pass membrane protein
  Evidence for the pathway: by sequence model
